Complex: VCP-FAF1 AAA ATPase complex
Organism: Homo sapiens
Complex Portal accession: CPX-8095
Assembly: Heterononamer

A type II AAA ATPase that is involved in the dislocation/extraction step of retrotranslocation of misfolded proteins from the endoplasmic reticulum (ER) into the cytosol where they are degraded by the proteasome as part of the ER-associated protein degradation (ERAD) pathway. Targets proteins ubiquinated on Lys-48 for degradation, including the DNA replication licensing factor CDT1 (Q9H211) thus enabling DNA replication fork progression.

Properties: The AAA+ ATPase VCP is essential to a wide range of cellular functions which are regulated by ubiquitination, extracting its substrate proteins from cellular structures or multiprotein complexes in an ATP hydrolysis-dependent process. Substrate-recruiting components determine the specificity of each complex. Six VCP protomers form a homohexamer with two planar ATPase rings stacked on top of each other. FAF1 binds as a trimer on top of the p97 ring. However, this model has been disputed as this complex has not been isolated in vivo, but only assemblies also containing UFD1-NPL4 (CPX-8096).

Gene Ontology: ATP hydrolysis activity (GO:0016887); ATPase complex (GO:1904949); polyubiquitin modification-dependent protein binding (GO:0031593); ERAD pathway (GO:0036503)

Components:
1. VCP (Transitional endoplasmic reticulum ATPase, UniProt P55072), 6 copies
2. FAF1 (FAS-associated factor 1, UniProt Q9UNN5), 3 copies

EC: 3.6.4.6
Rhea reactions: RHEA:13065
PDB structures: 3QWZ, 3QQ8, 3QC8
Evidence: physical interaction evidence used in manual assertion (ECO:0000353); intact:EBI-15930556
References: PMID 28819009, PMID 21645854, PMID 21739474